A drug

Properties
  Formula: C6428H9976N1720O2018S42
  Exact mass: 144895.9145
  Mol weight: 144985.11
  Type: Monoclonal antibody

Efficacy
  Anti-inflammatory, Antirheumatic, Immunosuppressant, Anti-IL-6 receptor antibody

Diseases
  Rheumatoid arthritis
  Giant Cell Arteritis
  Systemic sclerosis-associated interstitial lung disease
  Polyarticular juvenile idiopathic arthritis
  Systemic juvenile idiopathic arthritis
  Coronavirus disease 2019

Targets
  IL6R (CD126)

Pathways of the targets
  Cytokine-cytokine receptor interaction (hsa04060)
  JAK-STAT signaling pathway (hsa04630)
  Hematopoietic cell lineage (hsa04640)

Class
  Immunological agent
  DG02019  Interleukin inhibitor
  Anti-inflammatory
  DG01985  Disease modifying anti-rheumatic drug (DMARD)

This drug is Tocilizumab (USAN/INN).
KEGG drug D02596
Also called: Tocilizumab (genetical recombination) (JAN); Tocilizumab (genetical recombination) [Tocilizumab biosimilar 1] (JAN); Tocilizumab (genetical recombination) [Tocilizumab biosimilar 2] (JAN); Tocilizumab-aazg; Tocilizumab-bavi; Tocilizumab-anoh; Actemra (TN); Avtozma (TN); Tofidence (TN); Tyenne (TN)

Classification
  Anatomical Therapeutic Chemical (ATC) classification > L ANTINEOPLASTIC AND IMMUNOMODULATING AGENTS > L04 IMMUNOSUPPRESSANTS > L04A IMMUNOSUPPRESSANTS > L04AC Interleukin inhibitors > L04AC07 Tocilizumab
  USP drug classification > Immunological Agents > Immunological Agents, Other > Interleukin Blockers > Tocilizumab
  Therapeutic category of drugs in Japan > 6  Agents against pathologic organisms and parasites > 63  Biological preparations > 639  Miscellaneous > 6399  Others
  Drug groups > Immunological agent > DG02019  Interleukin inhibitor
  Drug groups > Anti-inflammatory > DG01985  Disease modifying anti-rheumatic drug (DMARD)
  Drug classes > Immunological agent > DG02019  Interleukin inhibitor
  Drug classes > Antirheumatic agent > DG01985  Disease modifying anti-rheumatic drug (DMARD)
  Target-based classification of drugs > Signaling molecules and receptors > Cytokine receptors > Interleukin receptors > IL6R (CD126)
  New drug approvals in the USA [br08319.html] > New molecular entities and new therapeutic biological products
  New drug approvals in Europe [br08329.html] > European public assessment reports (EPAR) authorised medicine
  New drug approvals in Japan [br08318.html] > Drugs with new active ingredients
  New drug approvals in the USA, Europe and Japan [br08328.html] > Approval dates by FDA, EMA and PMDA

Comment
  Treatment of cytokine release syndrome
  Therapeutic category: 6399
  ATC code: L04AC07
  Product: D02596<JP/US>

Cross-references
  CAS: 375823-41-9
  PubChem: 17396767
  J-GLOBAL: J2.104.935B
